Dctn6 (MGI:MGI:1343154)
Organism: Mus musculus
Type: Gene Ontology causal activity model

Annotated activities:
- Dctn6 acts causally upstream of or within mitotic spindle organization [PMID 23455152]
Other statements:
- Dctn6 (part of dynactin complex) [PMID 23455152]